MNXR118876: nitrile hydratase

Reaction: propanamide (MNXM12762) = propanonitrile (MNXM21238) + H2O (WATER)
Mass and charge balanced.
EC numbers: 4.2.1.84 (nitrile hydratase)

The same reaction in each source database:
- MetaCyc RXN-14725: propionamide <= propionitrile + H2O
- ModelSEED rxn41578: propanamide = H2O + propionitrile
